ASP3-1 (SGD:S000004145)
Organism: Saccharomyces cerevisiae S288C
Type: Gene Ontology causal activity model

Annotated activities:
- ASP3-1 has asparaginase activity [PMID 238936]
- ASP3-1 acts in L-asparagine catabolic process [PMID 3042786]
- ASP3-1 acts in cellular response to nitrogen starvation [PMID 3042786]
Other statements:
- ASP3-1 (located in cell wall-bounded periplasmic space) [PMID 238936]
- ASP3-1 (located in endoplasmic reticulum) [PMID 11914276]
- ASP3-1 (located in nuclear envelope) [PMID 11914276]